homoaconitate hydratase
Rhea reaction RHEA:15485

Enzyme classification: EC 4.2.1.36, homoaconitate hydratase
Equation: (2R,3S)-homoisocitrate = cis-homoaconitate + H2O
Left side:
- (2R,3S)-homoisocitrate [(−)-homoisocitrate(3−)]: CHEBI:15404; formula C7H7O7, charge -3; SMILES O=C([O-])CC[C@H](C(=O)[O-])[C@@H](O)C(=O)[O-]
Right side:
- cis-homoaconitate [but-1-ene-1,2,4-tricarboxylate]: CHEBI:58174; formula C7H5O6, charge -3; SMILES O=C([O-])/C=C(/CCC(=O)[O-])C(=O)[O-]
- H2O [water]: CHEBI:15377; formula H2O, charge 0; SMILES O
Reaction SMILES (left to right): O=C([O-])CC[C@H](C(=O)[O-])[C@@H](O)C(=O)[O-]>>O=C([O-])/C=C(/CCC(=O)[O-])C(=O)[O-].[H]O[H]
Status: approved, chemically balanced.
Gene Ontology function: GO:0004409 homoaconitate hydratase activity
Cross-references: MetaCyc HOMOACONITATE-HYDRATASE-RXN; MetaCyc HOMOACONITATE-HYDRATASE-RXN; KEGG R04371
Comment: RHEA:15485 part of RHEA:32303

Enzymes curated in Swiss-Prot (30 proteins, 24 organisms):
- Aspergillus nidulans (strain FGSC A4 / ATCC 38163 / CBS 112.46 / NRRL 194 / M139) (Emericella nidulans): lys4, Homoaconitase, mitochondrial (Q92412; experimental; PMID:9268014)
- Methanocaldococcus jannaschii (strain ATCC 43067 / DSM 2661 / JAL-1 / JCM 10045 / NBRC 100440) (Methanococcus jannaschii): hacA, Methanogen homoaconitase large subunit (Q58409; physiological direction right-to-left; experimental; PMID:18765671); hacB, Methanogen homoaconitase small subunit (Q58667; physiological direction right-to-left; experimental; PMID:18765671)
- Thermus thermophilus (strain ATCC BAA-163 / DSM 7039 / HB27): hacB, Homoaconitase small subunit (Q9ZND9; experimental; PMID:16524361); hacA, Homoaconitase large subunit (Q9ZNE0; experimental; PMID:16524361)
- Aspergillus fumigatus (strain ATCC MYA-4609 / CBS 101355 / FGSC A1100 / Af293) (Neosartorya fumigata): lys4, Homoaconitase, mitochondrial (Q4WUL6)
- Aspergillus niger (strain ATCC MYA-4892 / CBS 513.88 / FGSC A1513): lysA, Homoaconitase, mitochondrial (Q58FL6)
- Aspergillus oryzae (strain ATCC 42149 / RIB 40) (Yellow koji mold): lys4, Homoaconitase, mitochondrial (Q2U9G3)
- Candida albicans (strain SC5314 / ATCC MYA-2876) (Yeast): LYS4, Homoaconitase, mitochondrial (Q5A644)
- Candida glabrata (strain ATCC 2001 / BCRC 20586 / JCM 3761 / NBRC 0622 / NRRL Y-65 / CBS 138) (Yeast) (Nakaseomyces glabratus): LYS4, Homoaconitase, mitochondrial (Q6FM51)
- Chaetomium globosum (strain ATCC 6205 / CBS 148.51 / DSM 1962 / NBRC 6347 / NRRL 1970) (Soil fungus): LYS4, Homoaconitase, mitochondrial (Q2GN26)
- Cryptococcus deneoformans (strain B-3501A) (Cryptococcus neoformans var. neoformans serotype D): LYS4, Homoaconitase, mitochondrial (P0CM03)
- Cryptococcus deneoformans (strain JEC21 / ATCC MYA-565) (Cryptococcus neoformans var. neoformans serotype D): LYS4, Homoaconitase, mitochondrial (P0CM02)
- Debaryomyces hansenii (strain ATCC 36239 / CBS 767 / BCRC 21394 / JCM 1990 / NBRC 0083 / IGC 2968) (Yeast) (Torulaspora hansenii): LYS4, Homoaconitase, mitochondrial (Q6BM98)
- Eremothecium gossypii (strain ATCC 10895 / CBS 109.51 / FGSC 9923 / NRRL Y-1056) (Yeast) (Ashbya gossypii): LYS4, Homoaconitase, mitochondrial (Q75DX9)
- Gibberella zeae (strain ATCC MYA-4620 / CBS 123657 / FGSC 9075 / NRRL 31084 / PH-1) (Wheat head blight fungus) (Fusarium graminearum): LYS4, Homoaconitase, mitochondrial (Q4HVQ9)
- Kluyveromyces lactis (strain ATCC 8585 / CBS 2359 / DSM 70799 / NBRC 1267 / NRRL Y-1140 / WM37) (Yeast) (Candida sphaerica): LYS4, Homoaconitase, mitochondrial (Q6CT61)
- Lodderomyces parapsilosis (Yeast) (Candida parapsilosis): LYS4, Homoaconitase, mitochondrial (Q2HZ33)
- Methanosarcina acetivorans (strain ATCC 35395 / DSM 2834 / JCM 12185 / C2A): hacB1, Methanogen homoaconitase small subunit 1 (Q8TJM9; physiological direction right-to-left; by similarity); hacA, Probable methanogen homoaconitase large subunit (Q8TLF1; physiological direction right-to-left; by similarity); hacB2, Methanogen homoaconitase small subunit 2 (Q8TRF7; physiological direction right-to-left; by similarity)
- Methanosarcina mazei (strain ATCC BAA-159 / DSM 3647 / Goe1 / Go1 / JCM 11833 / OCM 88) (Methanosarcina frisia): hacB, Methanogen homoaconitase small subunit (Q8PZ49; physiological direction right-to-left; by similarity); hacA, Probable methanogen homoaconitase large subunit (Q8PZT3; physiological direction right-to-left; by similarity)
- Methanothermobacter thermautotrophicus (strain ATCC 29096 / DSM 1053 / JCM 10044 / NBRC 100330 / Delta H) (Methanobacterium thermoautotrophicum): hacB, Methanogen homoaconitase small subunit (O26917; physiological direction right-to-left; by similarity); hacA, Probable methanogen homoaconitase large subunit (O27668; physiological direction right-to-left; by similarity)
- Mycosarcoma maydis (Corn smut fungus) (Ustilago maydis): LYS4, Homoaconitase, mitochondrial (Q4P521)
- Neurospora crassa (strain ATCC 24698 / 74-OR23-1A / CBS 708.71 / DSM 1257 / FGSC 987): lys-4, Homoaconitase, mitochondrial (Q870W1)
- Saccharomyces cerevisiae (strain ATCC 204508 / S288c) (Baker's yeast): LYS4, Homoaconitase, mitochondrial (P49367)
- Schizosaccharomyces pombe (strain 972 / ATCC 24843) (Fission yeast): lys2, Homoaconitase, mitochondrial (Q9UT74)
- Yarrowia lipolytica (strain CLIB 122 / E 150) (Yeast) (Candida lipolytica): LYS4, Homoaconitase, mitochondrial (Q6C791)

Literature: PMID:18765671
